Left side:
- L-valine [L-valine zwitterion]: CHEBI:57762; formula C5H11NO2, charge 0; SMILES CC(C)[C@H]([NH3+])C(=O)[O-]
- NADPH [NADPH(4−)]: CHEBI:57783; formula C21H26N7O17P3, charge -4; SMILES NC(=O)C1=CN([C@@H]2O[C@H](COP(=O)([O-])OP(=O)([O-])OC[C@H]3O[C@@H](n4cnc5c(N)ncnc54)[C@H](OP(=O)([O-])[O-])[C@@H]3O)[C@@H](O)[C@H]2O)C=CC1
- ATP [ATP(4−)]: CHEBI:30616; formula C10H12N5O13P3, charge -4; SMILES Nc1ncnc2c1ncn2[C@@H]1O[C@H](COP(=O)([O-])OP(=O)([O-])OP(=O)([O-])[O-])[C@@H](O)[C@H]1O
- H(+) [hydron]: CHEBI:15378; formula H, charge 1; SMILES [H+]
Right side:
- L-valinal [2-ammonio-3-methylbutanal]: CHEBI:233077; formula C5H12NO, charge 1; SMILES CC(C)[C@H]([NH3+])C=O
- AMP [adenosine 5'-monophosphate(2−)]: CHEBI:456215; formula C10H12N5O7P, charge -2; SMILES Nc1ncnc2c1ncn2[C@@H]1O[C@H](COP(=O)([O-])[O-])[C@@H](O)[C@H]1O
- diphosphate [diphosphate(3−)]: CHEBI:33019; formula HO7P2, charge -3; SMILES O=P([O-])([O-])OP(=O)([O-])O
- NADP(+) [NADP(3−)]: CHEBI:58349; formula C21H25N7O17P3, charge -3; SMILES NC(=O)c1ccc[n+]([C@@H]2O[C@H](COP(=O)([O-])OP(=O)([O-])OC[C@H]3O[C@@H](n4cnc5c(N)ncnc54)[C@H](OP(=O)([O-])[O-])[C@@H]3O)[C@@H](O)[C@H]2O)c1
Reaction SMILES (left to right): CC(C)[C@H]([NH3+])C(=O)[O-].NC1=NC=NC2=C1N=CN2[C@@H]1O[C@H](COP(=O)([O-])OP(=O)([O-])OP(=O)([O-])[O-])[C@@H](O)[C@H]1O.NC(=O)C1=CN([C@@H]2O[C@H](COP(=O)([O-])OP(=O)([O-])OC[C@H]3O[C@@H](N4C=NC5=C4N=CN=C5N)[C@H](OP(=O)([O-])[O-])[C@@H]3O)[C@@H](O)[C@H]2O)C=CC1.[H+]>>[H]C(=O)[C@@H]([NH3+])C(C)C.NC1=NC=NC2=C1N=CN2[C@@H]1O[C@H](COP(=O)([O-])[O-])[C@@H](O)[C@H]1O.O=P([O-])([O-])OP(=O)([O-])O.NC(=O)C1=CC=C[N+]([C@@H]2O[C@H](COP(=O)([O-])OP(=O)([O-])OC[C@H]3O[C@@H](N4C=NC5=C4N=CN=C5N)[C@H](OP(=O)([O-])[O-])[C@@H]3O)[C@@H](O)[C@H]2O)=C1
Status: approved, chemically balanced.

Enzymes curated in Swiss-Prot (1 proteins, 1 organisms):
- Aspergillus campestris (strain IBT 28561): cpsA, Non-canonical nonribosomal peptide synthetase cpsA (A0A2I1CSH4; physiological direction left-to-right; experimental; PMID:38527935)

Literature: PMID:38527935

These participants make up RHEA:83455: L-valine + NADPH + ATP + H(+) = L-valinal + AMP + diphosphate + NADP(+)
Specific form of: a carboxylate + NADPH + ATP + H(+) = an aldehyde + AMP + diphosphate + NADP(+) (RHEA:50916)
